Pathway: 4-aminobutanoate degradation
Organism: Homo sapiens (Human)

Class: Amino-acid degradation

Member: Succinate-semialdehyde dehydrogenase, mitochondrial, gene ALDH5A1, UniProt P51649, EC 1.2.1.24
  succinate semialdehyde + NAD(+) + H2O => succinate + NADH + 2 H(+) [RHEA:13217] PMID:12208142, PMID:14635103, PMID:19300440, PMID:9683595
  Regulation: Redox-regulated. Inhibited under oxidizing conditions. Inhibited by hydrogen peroxide H(2)O(2).
  Location: Mitochondrion
  Evidence for the pathway: curator inference (PMID:12208142, PMID:14635103, PMID:19300440, PMID:9683595)
